A KEGG ortholog group

Reactions catalysed
- Starch + Orthophosphate <=> Amylose + D-Glucose 1-phosphate (R02111)

Pathways
- Starch and sucrose metabolism (map00500)
- Metabolic pathways (map01100)
- Biosynthesis of secondary metabolites (map01110)

Modules
- Glycogen degradation, glycogen => glucose-6P (M00855)

Functional classification
- Enzymes > 3. Hydrolases > 3.2  Glycosylases > 3.2.1  Glycosidases, i.e. enzymes that hydrolyse O- and S-glycosyl compounds > 3.2.1.41  this ortholog

Name of this ortholog: pullulanase
KEGG ortholog K01200
Symbol: pulA
EC: 3.2.1.41

Genes in model organisms
- Bacillus subtilis subsp. subtilis 168: amyX

Cross-references
- COG: COG1523
- GO: 0051060
- CAZy: GH13 CBM48

References
- Katsuragi N et al. Entire nucleotide sequence of the pullulanase gene of Klebsiella aerogenes W70. J Bacteriol 169:2301-6 (1987) PMID:3155373
